Tricarboxylic acid cycle in Shewanella sp. (strain ANA-3)

Class: Carbohydrate metabolism

Sub-pathway: succinate from succinyl-CoA (ligase route)
Step 1 of 1: Succinate--CoA ligase [ADP-forming] subunit beta, gene sucC (Shewana3_1712), UniProt A0KVX6, EC 6.2.1.5
  succinyl-CoA + ADP + phosphate => succinate + ATP + CoA [RHEA:17661]
  succinyl-CoA + GDP + phosphate => GTP + succinate + CoA [RHEA:22120]
  Cofactors: Mg(2+)
  Evidence for the pathway: by sequence model
